Kinetic measurements of one enzymatic reaction
Glycine max: sterol 24-C-methyltransferase (EC 2.1.1.41), Q43445. Source: Biosynthesis of phytosterols. Kinetic mechanism for the enzymatic C-methylation of sterols (PMID 12807886).
  - forward direction; rate law Michaelis-Menten; recombinant; pH 7.5, 35 °C; concentration(S-Adenosyl-L-methionine) 5e-05 M, Vmax 6.583e-12 mol/s, Km(Lanosterol) 2.7e-05 M, concentration(Lanosterol) 5e-06 to 0.0002 M

Reaction: S-Adenosyl-L-methionine + Lanosterol <-> S-Adenosyl-L-homocysteine + 24(28)-Methylenelanosterol (SABIO-RK)